CTSB
Organism: Homo sapiens
Modification: cleavage
Protein name: Cathepsin B

Substrates and sites (the sources may list a subunit or partner of the modifying enzyme):
- BGLAP: Gly58 [HPRD, SIGNOR; PMID 9076588]; Arg95 [HPRD; PMID 9076588]
- IGF1: Lys113 [HPRD; PMID 16051222]; Pro114 [HPRD; PMID 16051222]; Ala115 [HPRD; PMID 16051222]; Lys116 [HPRD; PMID 16051222]
- REN: Arg66 [HPRD; PMID 2061332, 3542996, 9928950]